Pathway figure: DCA Protects against Oxidation Injury Attributed to Cerebral Ischemia-Reperfusion by Regulating Glycolysis through PDK2-PDH-Nrf2 Axis
Paper: DCA Protects against Oxidation Injury Attributed to Cerebral Ischemia-Reperfusion by Regulating Glycolysis through PDK2-PDH-Nrf2 Axis. Xiaoyong Zhao, et al. Oxid Med Cell Longev. 2021;2021:5173035. PMC8548159, F8
Automatic matches of the figure's words to Homo sapiens gene names (unchecked): HLA-DQA2, PDP1, DLAT, DLD, PDHA1, PDHA2, PDHB, PDHX, ATP8A2, HMOX1, GABPA, NFE2L2, SOD1, SOD2, SOD3

Caption: Sodium dichloroacetate (DCA) improves glycolysis by inhibiting PDK2 and activating PDH and promotes the conversion of pyruvate into acetyl-CoA, which then enters the TCA cycle so as to produce ATP, thus improving glycolysis. Meanwhile, it activates the Nrf2/HO-1 signaling pathway to increase the activity of SOD, inhibit the generation of MDA, and reduce oxidative stress, thereby alleviating the damage of the blood-brain barrier and facilitating the recovery of oxidative metabolism.
